MNXR162201: Phospholipase D (20:5(5Z,8Z,11Z,14Z,17Z)/18:0) (phosphatidylethanolamine)

Reaction: 1-5,8,11,14,17-eicosapentaenoyl-2-octadecanoyl-sn-glycerol-3-phosphate (MNXM1093575) + ethanolamine (MNXM218) = Phosphatidylethanolamine(20:5(5Z,8Z,11Z,14Z,17Z)/18:0) (MNXM1093902) + H2O (WATER)
Not balanced or not checked.
Compounds:
- 1-5,8,11,14,17-eicosapentaenoyl-2-octadecanoyl-sn-glycerol-3-phosphate (MNXM1093575; biggM:pa205n3180)
- ethanolamine (MNXM218; chebi:57603), C2H8NO, charge 1, SMILES [NH3+]CCO
- Phosphatidylethanolamine(20:5(5Z,8Z,11Z,14Z,17Z)/18:0) (MNXM1093902; biggM:pe205n3180)
- H2O (WATER; mnx:WATER), H2O, charge 0, SMILES [H]O[H]

The same reaction in each source database:
- BiGG PLDPE_EPA_STC_c (Phospholipase D (20:5(5Z,8Z,11Z,14Z,17Z)/18:0) (phosphatidylethanolamine)): Ethanolamine + H+ + 1-5,8,11,14,17-eicosapentaenoyl-2-octadecanoyl-sn-glycerol-3-phosphate = H2O H2O + Phosphatidylethanolamine(20:5(5Z,8Z,11Z,14Z,17Z)/18:0)
